PRKCG: pathway-derived functional interactions
Reactome functional interaction network. Organism: Homo sapiens.

- PRKCG acts on [activation, catalysis] PLD1.
- PRKCG acts on [activation] BCAR1, CABIN1, CRK, HRAS, PLD2, PTK2B, RARA, RXRA, RXRB, RXRG, SRC, TBXA2R.
- PRKCG acts on [catalysis] ADAM17, AP2A1, AP2A2, AP2B1, AP2M1, AP2S1, GRIA1, GRIA2, GRIA3, GRIA4, GRIN1, GRIN2A, GRIN2B, GRIN2C, GRIN2D, GRIN3A, GRIP1, GRIP2, PICK1, PLA2G4A, RAF1, SPHK1, STX4, STXBP3.
- PRKCG inhibits (-) [inhibition] CALM3.
- PRKCG is acted on by [catalysis] CHRM1, CHRM2, CHRM3, CHRM4, CHRM5, ERBB2, ERBB4, FGFR1, FGFR2, FGFR3, FGFR4, FRS2, GAB1, GAB2, GAB3, PIK3CB, PLCG1, RASA1, RASAL2, RIPK1, SHC3, SOS1, SOS2, STAT1, STAT4, STAT5A, STAT5B, STAT6, TRADD, TRAF2.
- PRKCG is functionally linked, without direction, to [catalysis, inhibition] GRK2.
- PRKCG is functionally linked, without direction, to [same reaction] PRKG1.